Drugs_mechanisms_qual (SBML model, repository COVID-19-Causal-Reasoning/CovidPathways)


Species
- AGT: symbol sa1; levels 0-1; fixed
- REN: symbol sa2; levels 0-1
- angiotensin I_simple_molecule: symbol sa3; levels 0-1
- angiotensin II_simple_molecule: symbol sa4; levels 0-1
- ACE_c1: symbol sa5; levels 0-1
- Lisinopril_drug_c1: symbol sa6; levels 0-1; fixed
- angiotensin I-9_simple_molecule: symbol sa12; levels 0-1
- ACE2: symbol sa14; levels 0-1
- angiotensin I-7_simple_molecule: symbol sa15; levels 0-1
- Calcitriol_simple_molecule: symbol sa17; levels 0-1; fixed
- SPIKE: symbol sa18; levels 0-1; fixed
- AGTR1: symbol sa19; levels 0-1
- AGTR2: symbol sa20; levels 0-1
- MAS1: symbol sa21; levels 0-1
- losartan_drug: symbol sa22; levels 0-1; fixed
- blood pressure_phenotype: symbol sa24; levels 0-1
- ACE_c1: symbol sa25; levels 0-1
- Lisinopril_drug_c1: symbol sa26; levels 0-1; fixed
- CGP42112A_drug: symbol sa28; levels 0-1; fixed

Logical rules
- REN: level 1 if sa17 = 0; otherwise 0
   inputs: Calcitriol_simple_molecule (inhibits)
   In wild-type mice, inhibition of 1,25-dihydroxyvitamin D(3) [1,25(OH)(2)D(3)] synthesis also led to an increase in renin expression, whereas 1,25(OH)(2)D(3) injection led to renin suppression. PMID:12122115
- angiotensin I_simple_molecule: level 1 if sa1 = 1 and sa2 = 1; otherwise 0
   inputs: AGT (activates), REN (activates)
   Renin provides only one known function, to cleave the 10-amino acid precursor peptide angiotensin I (Ang-I),1 from the N terminus of mature angiotensinogen (AGT). PMID:10585461
- angiotensin II_simple_molecule: level 1 if sa3 = 1 and sa5 = 1; otherwise 0
   inputs: angiotensin I_simple_molecule (activates), ACE_c1 (sa5) (activates)
   The angiotensin I converting enzyme has two important functions: it inactivates bradykinin and converts angiotensin I to angiotensin II. PMID:190881
- ACE_c1 (sa5): level 1 if sa6 = 1; otherwise 0
   inputs: Lisinopril_drug_c1 (sa6) (activates)
   We studied the efficacy of the ACE inhibitor lisinopril in treating overt proteinuria in comparison with the NSAID indomethacin, and evaluated some of the conditions that could influence this antiproteinuric effect. PMID: 2550696
- angiotensin I-9_simple_molecule: level 1 if sa3 = 1 and sa14 = 1; otherwise 0
   inputs: angiotensin I_simple_molecule (activates), ACE2 (activates)
   Recombinant ACE2 hydrolyzes the carboxy terminal leucine from angiotensin I to generate angiotensin 1-9, which is converted to smaller angiotensin peptides by ACE in vitro and by cardiomyocytes in culture. PMID:10969042
- ACE2: level 1 if sa18 = 1 or sa22 = 1; otherwise 0
   inputs: SPIKE (activates), losartan_drug (activates)
   Recently, ACE2 was reported as an entry receptor for SARS-CoV-2. In this study, we present the crystal structure of the C-terminal domain of SARS-CoV-2 (SARS-CoV-2-CTD) spike (S) protein in complex with human ACE2 (hACE2), which reveals a hACE2-binding mode similar overall to that observed for SARS-CoV. PMID:32275855 Several lines of evidence indicate that Ang-II–induced ACE2 internalization and lysosomal degradation are mediated by AT1R. First, this effect is blocked by the AT1R blocker losartan. PMID:25225202
- angiotensin I-7_simple_molecule: level 1 if sa12 = 1 and sa25 = 1 or sa4 = 1 and sa14 = 1; otherwise 0
   inputs: angiotensin I-9_simple_molecule (activates), ACE_c1 (sa25) (activates), angiotensin II_simple_molecule (activates), ACE2 (activates)
   The main role of ACE2 is the degradation of Ang II resulting in the formation of angiotensin 1-7 (Ang 1-7) which opposes the actions of Ang II. PMID:22536270
- AGTR1: level 1 if sa4 = 1 or sa22 = 1 or sa14 = 1 and sa4 = 1; otherwise 0
   inputs: angiotensin II_simple_molecule (activates), losartan_drug (activates), ACE2 (activates)
   Angiotensin II (ANGII) signaling, mediated via angiotensin II receptor type 1 (AGTR1) or type 2 (AGTR2), controls tissue remodeling in fibrosis, but the relevance of AGTR2 remains elusive. PMID:17630322 Native Xenopus lung preparations were used for Ussing chamber recordings and apically applied ANGII (10μM) induced a significant increase of short-circuit current (ISC: 8±2%, n=13). Pre-incubation with losartan (LOS), an antagonist of ATR1 prevented the effect of ANGII on ISC. PMID:24530803 Because AT1R seems to be essential for Ang-II–mediated ACE2 internalization, we also tested whether ACE2
- AGTR2: level 1 if sa4 = 1 or sa28 = 1; otherwise 0
   inputs: angiotensin II_simple_molecule (activates), CGP42112A_drug (activates)
   Angiotensin II (ANGII) signaling, mediated via angiotensin II receptor type 1 (AGTR1) or type 2 (AGTR2), controls tissue remodeling in fibrosis, but the relevance of AGTR2 remains elusive. PMID:17630322 Although treatment with AGTR1 antagonist (losartan) or AGTR2 agonist (CGP42112A) inhibits tumor progression in several cancer cells, their combined treatment has not been reported. PMID:25014541
- MAS1: level 1 if sa15 = 1; otherwise 0
   inputs: angiotensin I-7_simple_molecule (activates)
   ANG-(1-7) itself acts on the receptor MAS to influence a range of mechanisms in the heart, kidney, brain, and other tissues. PMID:29351514
- blood pressure_phenotype: level 1 if sa21 = 1 or sa20 = 1 or sa19 = 1; otherwise 0
   inputs: MAS1 (activates), AGTR2 (activates), AGTR1 (activates)
   The Mas receptor has also been implicated in the reduction of blood pressure by angiotensin 1-7, and a possible reduction of Mas receptors in the kidney of streptozotocin-induced diabetic rats could be responsible for its lack of response to angiotensin 1-7.PMID:17320855 AT1R stimulation results in blood pressure elevation, whereas AT2R lowers blood pressure. DOI:10.1530/ERC-19-0314 AT1R stimulation results in blood pressure elevation, whereas AT2R lowers blood pressure. DOI:10.1530/ERC-19-0314
- ACE_c1 (sa25): level 1 if sa26 = 1; otherwise 0
   inputs: Lisinopril_drug_c1 (sa26) (activates)
   We studied the efficacy of the ACE inhibitor lisinopril in treating overt proteinuria in comparison with the NSAID indomethacin, and evaluated some of the conditions that could influence this antiproteinuric effect. PMID: 2550696